Drug: Delequamine hydrochloride (USAN)
KEGG drug D03672

[Properties]
  Formula: C18H26N2O3S. HCl
  Exact mass: 386.1431
  Mol weight: 386.9366

[Efficacy]
  Impotence therapy adjunct, alpha-Adrenergic receptor antagonist

[Targets]
  ADRA2

[Interactions]
  Drug interaction

[Class]
  Cardiovascular agent
  DG01466  Adrenergic receptor antagonist
  DG01465  alpha-Adrenergic receptor antagonist
  DG01460  alpha2-Adrenergic receptor antagonist

[Classification]
  Target-based classification of drugs > G Protein-coupled receptors > Rhodopsin family > Adrenaline > ADRA2

[Cross-references]
  CAS: 119942-75-5
  PubChem: 17397768
  ChEMBL: CHEMBL2106120
  LigandBox: D03672
